Pathway figure: Rho1 in cell wall remodeling, exocytosis, and cytokinesis
Paper: Cell Polarization and Cytokinesis in Budding Yeast. Erfei Bi, et al. Genetics. 2012 Jun;191(2):347-387. PMC3374305, F5
Candidate Homo sapiens genes, from OCR of the figure and alias matching: MID2, GSC2

Caption: Rho1 in cell wall remodeling, exocytosis, and cytokinesis. Cell wall stresses are sensed by membrane proteins (gray), which activate Rho1-GEFs. Mss4 synthesizes PI(4,5)P2 at the PM (gray line), which recruits GEFs via their PH domains. Activated Rho1 controls cell wall assembly by directly activating glucan synthases (Fks1 and Fks2) and by activating the Pkc1-MAPK–mediated CWI pathway, which induces expression of cell-wall synthetic enzymes. Rho1 also regulates exocytosis and cytokinesis via Sec3 and Bni1. In response to heat stress, Rho1 and Pkc1 cause transient actin depolarization, and the MAPK pathway promotes subsequent actin repolarization. Modified from () with permission.
